Phosphatidylinositol signaling system - Homo sapiens (human)
KEGG pathway hsa04070
Organism: Homo sapiens (human) (Eukaryotes > Animals > Mammals > Primates)
Class: Environmental Information Processing > Signal transduction

Reactions:
  1D-myo-Inositol 3-phosphate => myo-Inositol. 1D-myo-Inositol 3-phosphate + H2O <=> myo-Inositol + Orthophosphate (R01187, EC 3.1.3.25). Catalysed by myo-inositol-1(or 4)-monophosphatase: IMPA1 (3612), IMPA2 (3613).
  myo-Inositol + CDP-diacylglycerol => 1-Phosphatidyl-D-myo-inositol. CDP-diacylglycerol + myo-Inositol <=> CMP + 1-Phosphatidyl-D-myo-inositol (R01802, EC 2.7.8.11). Catalysed by CDP-diacylglycerol--inositol 3-phosphatidyltransferase: CDIPT (10423).
  1-Phosphatidyl-D-myo-inositol => 1,2-Diacyl-sn-glycerol + Inositol 1-phosphate. 1-Phosphatidyl-D-myo-inositol + H2O <=> Inositol 1-phosphate + 1,2-Diacyl-sn-glycerol (R03332, EC 3.1.4.11). Catalysed by phosphatidylinositol phospholipase C, gamma-1: PLCG1 (5335); phosphatidylinositol phospholipase C, delta: PLCD3 (113026), PLCD1 (5333), PLCD4 (84812); phosphatidylinositol phospholipase C, beta: PLCB1 (23236), PLCB2 (5330), PLCB3 (5331), PLCB4 (5332); phosphatidylinositol phospholipase C, gamma-2: PLCG2 (5336); phosphatidylinositol phospholipase C, epsilon: PLCE1 (51196); phosphatidylinositol phospholipase C, zeta: PLCZ1 (89869).
  Inositol 1-phosphate => myo-Inositol. Inositol 1-phosphate + H2O <=> myo-Inositol + Orthophosphate (R01185, EC 3.1.3.25). Catalysed by myo-inositol-1(or 4)-monophosphatase: IMPA1, IMPA2.
  1,2-Diacyl-sn-glycerol => Phosphatidate. ATP + 1,2-Diacyl-sn-glycerol <=> ADP + Phosphatidate (R02240, EC 2.7.1.107). Catalysed by diacylglycerol kinase (ATP): DGKK (139189), DGKA (1606), DGKB (1607), DGKG (1608), DGKH (160851), DGKQ (1609), DGKZ (8525), DGKE (8526), DGKD (8527), DGKI (9162).
  Phosphatidate => CDP-diacylglycerol. CTP + Phosphatidate <=> Diphosphate + CDP-diacylglycerol (R01799, EC 2.7.7.41). Catalysed by phosphatidate cytidylyltransferase: CDS1 (1040), CDS2 (8760).
  1-Phosphatidyl-D-myo-inositol => 1-Phosphatidyl-1D-myo-inositol 4-phosphate. ATP + 1-Phosphatidyl-D-myo-inositol <=> ADP + 1-Phosphatidyl-1D-myo-inositol 4-phosphate (R03361, EC 2.7.1.67). Catalysed by phosphatidylinositol 4-kinase A: PI4KA (5297), PI4KB (5298); phosphatidylinositol 4-kinase type 2: PI4K2B (55300), PI4K2A (55361).
  1-Phosphatidyl-1D-myo-inositol 4-phosphate => 1-Phosphatidyl-D-myo-inositol 4,5-bisphosphate. ATP + 1-Phosphatidyl-1D-myo-inositol 4-phosphate <=> ADP + 1-Phosphatidyl-D-myo-inositol 4,5-bisphosphate (R03469, EC 2.7.1.68). Catalysed by 1-phosphatidylinositol-4-phosphate 5-kinase: PIP5K1C (23396), PIP5K1A (8394), PIP5K1B (8395).
  1-Phosphatidyl-D-myo-inositol 4,5-bisphosphate => D-myo-Inositol 1,4,5-trisphosphate + 1,2-Diacyl-sn-glycerol. 1-Phosphatidyl-D-myo-inositol 4,5-bisphosphate + H2O <=> D-myo-Inositol 1,4,5-trisphosphate + 1,2-Diacyl-sn-glycerol (R03435, EC 3.1.4.11). Catalysed by phosphatidylinositol phospholipase C, gamma-1: PLCG1; phosphatidylinositol phospholipase C, delta: PLCD3, PLCD1, PLCD4; phosphatidylinositol phospholipase C, beta: PLCB1, PLCB2, PLCB3, PLCB4; phosphatidylinositol phospholipase C, gamma-2: PLCG2; phosphatidylinositol phospholipase C, epsilon: PLCE1; phosphatidylinositol phospholipase C, zeta: PLCZ1.
  D-myo-Inositol 1,4,5-trisphosphate => 1D-myo-Inositol 1,4-bisphosphate. D-myo-Inositol 1,4,5-trisphosphate + H2O <=> 1D-myo-Inositol 1,4-bisphosphate + Orthophosphate (R03394, EC 3.1.3.56). Catalysed by inositol polyphosphate 5-phosphatase INPP5A: INPP5A (3632).
  1D-myo-Inositol 1,4-bisphosphate => myo-Inositol 4-phosphate. 1D-myo-Inositol 1,3,4-trisphosphate + H2O <=> D-myo-Inositol 3,4-bisphosphate + Orthophosphate (R03427, EC 3.1.3.57). Catalysed by inositol polyphosphate 1-phosphatase: INPP1 (3628).
  myo-Inositol 4-phosphate => myo-Inositol. myo-Inositol 4-phosphate + H2O <=> myo-Inositol + Orthophosphate (R01186, EC 3.1.3.25). Catalysed by myo-inositol-1(or 4)-monophosphatase: IMPA1, IMPA2.
  D-myo-Inositol 1,4,5-trisphosphate => 1D-myo-Inositol 1,3,4,5-tetrakisphosphate. ATP + D-myo-Inositol 1,4,5-trisphosphate <=> ADP + 1D-myo-Inositol 1,3,4,5-tetrakisphosphate (R03433, EC 2.7.1.127). Catalysed by 1D-myo-inositol-triphosphate 3-kinase: ITPKA (3706), ITPKB (3707), ITPKC (80271).
  1D-myo-Inositol 1,3,4,5-tetrakisphosphate => 1D-myo-Inositol 1,3,4-trisphosphate. 1D-myo-Inositol 1,3,4,5-tetrakisphosphate + H2O <=> 1D-myo-Inositol 1,3,4-trisphosphate + Orthophosphate (R03430, EC 3.1.3.56). Catalysed by inositol polyphosphate 5-phosphatase INPP5A: INPP5A.
  1D-myo-Inositol 1,3,4-trisphosphate => D-myo-Inositol 3,4-bisphosphate. 1D-myo-Inositol 1,4-bisphosphate + H2O <=> myo-Inositol 4-phosphate + Orthophosphate (R03393, EC 3.1.3.57). Catalysed by inositol polyphosphate 1-phosphatase: INPP1.
  1D-myo-Inositol 1,3,4-trisphosphate => 1D-myo-Inositol 1,3,4,6-tetrakisphosphate. ATP + 1D-myo-Inositol 1,3,4-trisphosphate <=> ADP + 1D-myo-Inositol 1,3,4,6-tetrakisphosphate (R03429, EC 2.7.1.159). Catalysed by inositol-1,3,4-trisphosphate 5/6-kinase / inositol-tetrakisphosphate 1-kinase: ITPK1 (3705).
  1D-myo-Inositol 1,3,4,6-tetrakisphosphate => 1D-myo-Inositol 1,3,4,5,6-pentakisphosphate. ATP + 1D-myo-Inositol 1,3,4,6-tetrakisphosphate <=> ADP + 1D-myo-Inositol 1,3,4,5,6-pentakisphosphate (R03478, EC 2.7.1.140). Catalysed by inositol-polyphosphate multikinase: IPMK (253430).
  1D-myo-Inositol 1,3,4,5,6-pentakisphosphate => Phytic acid. Phytic acid + ADP <=> 1D-myo-Inositol 1,3,4,5,6-pentakisphosphate + ATP (R05202, EC 2.7.1.158). Catalysed by inositol-pentakisphosphate 2-kinase: IPPK (64768).
  Phytic acid => 1-Diphosinositol pentakisphosphate. ATP + Phytic acid <=> ADP + 1-Diphosinositol pentakisphosphate (R05799, EC 2.7.4.24). Catalysed by inositol-hexakisphosphate/diphosphoinositol-pentakisphosphate 1-kinase: PPIP5K2 (23262), PPIP5K1 (9677).
  1-Diphosinositol pentakisphosphate => 1D-myo-Inositol 1,5-bis(diphosphate) 2,3,4,6-tetrakisphosphate. ATP + 1-Diphosinositol pentakisphosphate <=> ADP + 1D-myo-Inositol 1,5-bis(diphosphate) 2,3,4,6-tetrakisphosphate (R10548, EC 2.7.4.21). Catalysed by inositol-hexakisphosphate 5-kinase: IP6K3 (117283), IP6K2 (51447), IP6K1 (9807).
  Phytic acid => 5-PP-InsP5. ATP + Phytic acid <=> ADP + 5-PP-InsP5 (R09087, EC 2.7.4.21). Catalysed by inositol-hexakisphosphate 5-kinase: IP6K3, IP6K2, IP6K1.
  5-PP-InsP5 => 1D-myo-Inositol 1,5-bis(diphosphate) 2,3,4,6-tetrakisphosphate. ATP + 5-PP-InsP5 <=> ADP + 1D-myo-Inositol 1,5-bis(diphosphate) 2,3,4,6-tetrakisphosphate (R08964, EC 2.7.4.24). Catalysed by inositol-hexakisphosphate/diphosphoinositol-pentakisphosphate 1-kinase: PPIP5K2, PPIP5K1.
  1D-myo-Inositol 1,3,4-trisphosphate => D-myo-Inositol 1,3-bisphosphate. 1D-myo-Inositol 1,3,4-trisphosphate + H2O <=> D-myo-Inositol 1,3-bisphosphate + Orthophosphate (R10950, EC 3.1.3.66). Catalysed by inositol polyphosphate-4-phosphatase: INPP4A (3631), INPP4B (8821).
  D-myo-Inositol 1,3-bisphosphate => Inositol 1-phosphate. D-myo-Inositol 1,3-bisphosphate + H2O <=> Inositol 1-phosphate + Orthophosphate (R03330, EC 3.1.3.64). Catalysed by myotubularin: MTM1 (4534).
  1D-myo-Inositol 1,3,4,5-tetrakisphosphate => 1D-myo-Inositol 1,3,4,5,6-pentakisphosphate. ATP + 1D-myo-Inositol 1,3,4,5-tetrakisphosphate <=> ADP + 1D-myo-Inositol 1,3,4,5,6-pentakisphosphate (R10953, EC 2.7.1.151). Catalysed by inositol-polyphosphate multikinase: IPMK.
  D-myo-Inositol 1,4,5-trisphosphate => 1D-myo-Inositol 1,4,5,6-tetrakisphosphate. ATP + D-myo-Inositol 1,4,5-trisphosphate <=> ADP + 1D-myo-Inositol 1,4,5,6-tetrakisphosphate (R05800, EC 2.7.1.151). Catalysed by inositol-polyphosphate multikinase: IPMK.
  1D-myo-Inositol 1,4,5,6-tetrakisphosphate => 1D-myo-Inositol 1,3,4,5,6-pentakisphosphate. ATP + 1D-myo-Inositol 1,4,5,6-tetrakisphosphate <=> ADP + 1D-myo-Inositol 1,3,4,5,6-pentakisphosphate (R05801, EC 2.7.1.151). Catalysed by inositol-polyphosphate multikinase: IPMK.
  1-Phosphatidyl-D-myo-inositol 4,5-bisphosphate => 1-Phosphatidyl-1D-myo-inositol 4-phosphate. 1-Phosphatidyl-D-myo-inositol 4,5-bisphosphate + H2O <=> 1-Phosphatidyl-1D-myo-inositol 4-phosphate + Orthophosphate (R04404, EC 3.1.3.36). Catalysed by inositol polyphosphate 5-phosphatase INPP5B/F: INPP5B (3633), OCRL (4952), INPP5E (56623), SYNJ1 (8867), SYNJ2 (8871).
  1-Phosphatidyl-1D-myo-inositol 4-phosphate => 1-Phosphatidyl-1D-myo-inositol 3,4-bisphosphate. ATP + 1-Phosphatidyl-1D-myo-inositol 4-phosphate <=> ADP + 1-Phosphatidyl-1D-myo-inositol 3,4-bisphosphate (R05795, EC 2.7.1.154). Catalysed by phosphatidylinositol-4-phosphate 3-kinase: PIK3C2A (5286), PIK3C2B (5287), PIK3C2G (5288); phosphoinositide-3-kinase regulatory subunit alpha/beta/delta: P3R3URF-PIK3R3 (110117499), PIK3R1 (5295), PIK3R2 (5296), PIK3R3 (8503).
  1-Phosphatidyl-1D-myo-inositol 3,4-bisphosphate => 1-Phosphatidyl-1D-myo-inositol 3-phosphate. D-myo-Inositol 3,4-bisphosphate + H2O <=> 1D-myo-Inositol 3-phosphate + Orthophosphate (R04372, EC 3.1.3.66). Catalysed by inositol polyphosphate-4-phosphatase: INPP4A, INPP4B.
  1-Phosphatidyl-1D-myo-inositol 3-phosphate => 1-Phosphatidyl-D-myo-inositol. 1-Phosphatidyl-1D-myo-inositol 3-phosphate + H2O <=> 1-Phosphatidyl-D-myo-inositol + Orthophosphate (R03363, EC 3.1.3.64, 3.1.3.67). Catalysed by myotubularin: MTM1; phosphatidylinositol-3,4,5-trisphosphate 3-phosphatase and dual-specificity protein phosphatase PTEN: PTEN (5728).
  1-Phosphatidyl-D-myo-inositol => 1-Phosphatidyl-1D-myo-inositol 3-phosphate. ATP + 1-Phosphatidyl-D-myo-inositol <=> ADP + 1-Phosphatidyl-1D-myo-inositol 3-phosphate (R03362, EC 2.7.1.137, 2.7.1.154). Catalysed by phosphatidylinositol 3-kinase: PIK3C3 (5289); phosphatidylinositol-4-phosphate 3-kinase: PIK3C2A, PIK3C2B, PIK3C2G; phosphoinositide-3-kinase regulatory subunit alpha/beta/delta: P3R3URF-PIK3R3, PIK3R1, PIK3R2, PIK3R3.
  1-Phosphatidyl-1D-myo-inositol 3-phosphate => 1-Phosphatidyl-1D-myo-inositol 3,5-bisphosphate. ATP + 1-Phosphatidyl-1D-myo-inositol 3-phosphate <=> ADP + 1-Phosphatidyl-1D-myo-inositol 3,5-bisphosphate (R05802, EC 2.7.1.150). Catalysed by 1-phosphatidylinositol-3-phosphate 5-kinase: PIKFYVE (200576).
  1-Phosphatidyl-1D-myo-inositol 3,5-bisphosphate => 1-Phosphatidyl-1D-myo-inositol 5-phosphate. 1-Phosphatidyl-1D-myo-inositol 3,5-bisphosphate + H2O <=> 1-Phosphatidyl-1D-myo-inositol 5-phosphate + Orthophosphate (R10928, EC 3.1.3.95). Catalysed by myotubularin: MTM1; myotubularin-related protein 1/2: MTMR1 (8776), MTMR2 (8898); myotubularin-related protein 3/4: MTMR3 (8897), MTMR4 (9110); myotubularin-related protein 6/7/8: MTMR8 (55613), MTMR6 (9107), MTMR7 (9108); myotubularin-related protein 14: MTMR14 (64419).
  1-Phosphatidyl-1D-myo-inositol 5-phosphate => 1-Phosphatidyl-D-myo-inositol 4,5-bisphosphate. ATP + 1-Phosphatidyl-1D-myo-inositol 5-phosphate <=> ADP + 1-Phosphatidyl-D-myo-inositol 4,5-bisphosphate (R05803, EC 2.7.1.149). Catalysed by 1-phosphatidylinositol-5-phosphate 4-kinase: PIP4K2A (5305), PIP4K2C (79837), PIP4K2B (8396).
  1-Phosphatidyl-D-myo-inositol 4,5-bisphosphate => Phosphatidylinositol-3,4,5-trisphosphate. ATP + 1-Phosphatidyl-D-myo-inositol 4,5-bisphosphate <=> ADP + Phosphatidylinositol-3,4,5-trisphosphate (R04545, EC 2.7.1.153). Catalysed by phosphatidylinositol-4,5-bisphosphate 3-kinase catalytic subunit alpha/beta/delta: PIK3CA (5290), PIK3CB (5291), PIK3CD (5293); phosphoinositide-3-kinase regulatory subunit alpha/beta/delta: P3R3URF-PIK3R3, PIK3R1, PIK3R2, PIK3R3.
  Phosphatidylinositol-3,4,5-trisphosphate => 1-Phosphatidyl-D-myo-inositol 4,5-bisphosphate. Phosphatidylinositol-3,4,5-trisphosphate + H2O <=> 1-Phosphatidyl-D-myo-inositol 4,5-bisphosphate + Orthophosphate (R04513, EC 3.1.3.67). Catalysed by phosphatidylinositol-3,4,5-trisphosphate 3-phosphatase and dual-specificity protein phosphatase PTEN: PTEN.
  1-Phosphatidyl-D-myo-inositol 4,5-bisphosphate => 1-Phosphatidyl-1D-myo-inositol 5-phosphate. 1-Phosphatidyl-D-myo-inositol 4,5-bisphosphate + H2O <=> 1-Phosphatidyl-1D-myo-inositol 5-phosphate + Orthophosphate (R08981, EC 3.1.3.78). Catalysed by phosphatidylinositol-4,5-bisphosphate 4-phosphatase: PIP4P2 (55529), PIP4P1 (90809).
  Phosphatidylinositol-3,4,5-trisphosphate => 1-Phosphatidyl-1D-myo-inositol 3,4-bisphosphate. Phosphatidylinositol-3,4,5-trisphosphate + H2O <=> 1-Phosphatidyl-1D-myo-inositol 3,4-bisphosphate + Orthophosphate (R09827, EC 3.1.3.36, 3.1.3.86). Catalysed by inositol polyphosphate 5-phosphatase INPP5B/F: INPP5B, OCRL, INPP5E, SYNJ1, SYNJ2; phosphatidylinositol-3,4,5-trisphosphate 5-phosphatase 1: INPP5D (3635); phosphatidylinositol-3,4,5-trisphosphate 5-phosphatase 2: INPPL1 (3636).
  1-Phosphatidyl-1D-myo-inositol 3,4-bisphosphate => 1-Phosphatidyl-1D-myo-inositol 4-phosphate. 1-Phosphatidyl-1D-myo-inositol 3,4-bisphosphate + H2O <=> 1-Phosphatidyl-1D-myo-inositol 4-phosphate + Orthophosphate (R06875, EC 3.1.3.64). Catalysed by myotubularin: MTM1.
  1-Phosphatidyl-1D-myo-inositol 4-phosphate => 1,2-Diacyl-sn-glycerol + 1D-myo-Inositol 1,4-bisphosphate. 1-Phosphatidyl-1D-myo-inositol 4-phosphate + H2O <=> 1D-myo-Inositol 1,4-bisphosphate + 1,2-Diacyl-sn-glycerol (R10952, EC 3.1.4.11). Catalysed by phosphatidylinositol phospholipase C, gamma-1: PLCG1; phosphatidylinositol phospholipase C, delta: PLCD3, PLCD1, PLCD4; phosphatidylinositol phospholipase C, beta: PLCB1, PLCB2, PLCB3, PLCB4; phosphatidylinositol phospholipase C, gamma-2: PLCG2; phosphatidylinositol phospholipase C, epsilon: PLCE1; phosphatidylinositol phospholipase C, zeta: PLCZ1.
  1-Phosphatidyl-1D-myo-inositol 4-phosphate => 1-Phosphatidyl-D-myo-inositol. 1-Phosphatidyl-1D-myo-inositol 4-phosphate + H2O <=> 1-Phosphatidyl-D-myo-inositol + Orthophosphate (R11680, EC 3.1.3.-). Catalysed by phosphatidylinositol 4-phosphatase: SACM1L (22908); phosphatidylinositol 4-phosphatase: INPP5F (22876).
  1-Phosphatidyl-D-myo-inositol => 1-Phosphatidyl-1D-myo-inositol 5-phosphate. ATP + 1-Phosphatidyl-D-myo-inositol <=> ADP + 1-Phosphatidyl-1D-myo-inositol 5-phosphate (R10951, EC 2.7.1.150). Catalysed by 1-phosphatidylinositol-3-phosphate 5-kinase: PIKFYVE.

Other genes on the map:
  CALML6 (163688): calmodulin like 6 [K02183]
  ITPR1 (3708): inositol 1,4,5-trisphosphate receptor type 1 [K04958]
  ITPR2 (3709): inositol 1,4,5-trisphosphate receptor type 2 [K04959]
  ITPR3 (3710): inositol 1,4,5-trisphosphate receptor type 3 [K04960]
  CALML5 (51806): calmodulin like 5 [K02183]
  BPNT2 (54928): 3'(2'), 5'-bisphosphate nucleotidase 2 [K15759; EC 3.1.3.7]
  PRKCA (5578): protein kinase C alpha [K02677; EC 2.7.11.13]
  PRKCB (5579): protein kinase C beta [K02677, K19662; EC 2.7.11.13, 2.7.11.13]
  PRKCG (5582): protein kinase C gamma [K02677, K19663; EC 2.7.11.13, 2.7.11.13]
  CALM1 (801): calmodulin 1 [K02183]
  CALM2 (805): calmodulin 2 [K02183]
  CALM3 (808): calmodulin 3 [K02183]
  CALML3 (810): calmodulin like 3 [K02183]
  CALML4 (91860): calmodulin like 4 [K02183]

Compounds on the reference map, across all species:
Calcium cation; myo-Inositol; CDP-diacylglycerol; Phosphatidate; 1,2-Diacyl-sn-glycerol; Inositol 1-phosphate; 1-Phosphatidyl-D-myo-inositol; Phytic acid; 1D-myo-Inositol 1,4-bisphosphate; 1D-myo-Inositol 1,3,4-trisphosphate; D-myo-Inositol 1,4,5-trisphosphate; 1D-myo-Inositol 1,3,4,5-tetrakisphosphate; 1-Phosphatidyl-1D-myo-inositol 4-phosphate; 1D-myo-Inositol 1,3,4,5,6-pentakisphosphate; myo-Inositol 4-phosphate; 1D-myo-Inositol 3-phosphate; D-myo-Inositol 1,3-bisphosphate; D-myo-Inositol 3,4-bisphosphate; 1D-myo-Inositol 1,3,4,6-tetrakisphosphate; 1-Phosphatidyl-1D-myo-inositol 3-phosphate; 1-Phosphatidyl-D-myo-inositol 4,5-bisphosphate; Phosphatidylinositol-3,4,5-trisphosphate; 1-Diphosinositol pentakisphosphate; 5-PP-InsP5; 1-Phosphatidyl-1D-myo-inositol 3,4-bisphosphate; 1D-myo-Inositol 1,4,5,6-tetrakisphosphate; 1-Phosphatidyl-1D-myo-inositol 3,5-bisphosphate; 1-Phosphatidyl-1D-myo-inositol 5-phosphate; 1D-myo-Inositol 1,5-bis(diphosphate) 2,3,4,6-tetrakisphosphate

Drugs:
  Rosiptor (USAN/INN); Rosiptor acetate (USAN); Fimepinostat (USAN/INN); Umbralisib (USAN/INN); Umbralisib tosylate (USAN); Zandelisib (JAN/USAN/INN); Amdizalisib (USAN/INN)

Related pathways:
  Calcium signaling pathway; Endocytosis; PI3K-Akt signaling pathway; Focal adhesion

References:
  Sasaki T et al. Mammalian phosphoinositide kinases and phosphatases. Prog Lipid Res 48:307-43 (2009) doi:10.1016/j.plipres.2009.06.001
  Shears SB. Diphosphoinositol polyphosphates: metabolic messengers? Mol Pharmacol 76:236-52 (2009) doi:10.1124/mol.109.055897
